4-hydroxy-3-methoxy-5-polyprenylbenzoate decarboxylase
Rhea reaction RHEA:81263

Enzyme classification: EC 4.1.1.130, 4-hydroxy-3-methoxy-5-polyprenylbenzoate decarboxylase
Equation: 4-hydroxy-3-methoxy-5-(all-trans-heptaprenyl)benzoate + H(+) = 2-methoxy-6-(all-trans-heptaprenyl)phenol + CO2
Participants:
- 4-hydroxy-3-methoxy-5-(all-trans-heptaprenyl)benzoate [3-methoxy-4-hydroxy-5-all-trans-heptaprenylbenzoate]: CHEBI:84454; formula C43H63O4, charge -1; SMILES COc1cc(C(=O)[O-])cc(C/C=C(\C)CC/C=C(\C)CC/C=C(\C)CC/C=C(\C)CC/C=C(\C)CC/C=C(\C)CCC=C(C)C)c1O
- H(+) [hydron]: CHEBI:15378; formula H, charge 1; SMILES [H+]
- 2-methoxy-6-(all-trans-heptaprenyl)phenol: CHEBI:84521; formula C42H64O2, charge 0; SMILES COc1cccc(C/C=C(\C)CC/C=C(\C)CC/C=C(\C)CC/C=C(\C)CC/C=C(\C)CC/C=C(\C)CCC=C(C)C)c1O
- CO2 [carbon dioxide]: CHEBI:16526; formula CO2, charge 0; SMILES O=C=O
Reaction SMILES (left to right): COC1=C(O)C(C/C=C(\C)CC/C=C(\C)CC/C=C(\C)CC/C=C(\C)CC/C=C(\C)CC/C=C(\C)CCC=C(C)C)=CC(C(=O)[O-])=C1.[H+]>>COC1=C(O)C(C/C=C(\C)CC/C=C(\C)CC/C=C(\C)CC/C=C(\C)CC/C=C(\C)CC/C=C(\C)CCC=C(C)C)=CC=C1.O=C=O
Status: approved, chemically balanced.
Gene Ontology function: GO:0120539 4-hydroxy-3-methoxy-5-polyprenylbenzoate decarboxylase activity
Cross-references: MetaCyc RXN-9288
Specific form of: a 4-hydroxy-3-methoxy-5-(all-trans-polyprenyl)benzoate + H(+) = a 2-methoxy-6-(all-trans-polyprenyl)phenol + CO2 (RHEA:81179)

Literature: PMID:38425362
